Cancer Stem Cell-Derived Exosomes in Cancer Progression
The Role of Cancer Stem Cell-Derived Exosomes in Cancer Progression. Xueting Li, et al. Stem Cells Int. 2022;2022:9133658. PMC9095362, F3

CSC-Exos are involved in cancer metastasis and infiltration. Exosomes derived from renal clear carcinoma (RCC) stem cells carry miR-19b-3p, which inhibits the expression of PTEN in the cell and mediates epithelial-mesenchymal transition (EMT) to promote cancer metastasis. Melanoma cell-derived exosomes carry let-7a and miR-191, which activate MAPK signaling to mediate EMT to promote metastasis. miR-140-3p in exosomes secreted by hepatocellular carcinoma (HCC) cells can inhibit MAPK/ERK pathway activity and increase the expression of vimentin and N-cadherin to induce EMT and tumor metastasis. Primary hepatocellular carcinoma (HCC) cell-derived exosomes facilitate metastasis by regulating adhesion of circulating tumor cells and inducing reactive oxygen species (ROS) production via SMAD3 signaling in liver cancer. Exosomes secreted by prostate cancer (PC) cells contain miR-940, which acts on ARHGAP1 and FAM134A in osteoblasts to promote the formation of a bone metastatic microenvironment.

Automatic matches of the figure's words to Homo sapiens gene names (unchecked): PTEN, CDH2, SMAD3
Automatic matches of the figure's words to Mus musculus gene names (unchecked): Pten, ap, Apk, Cdh2, Smad3
